Reaction: ubiquinone-9 [side 1] + (S)-dihydroorotate [side 2] = orotate [side 2] + ubiquinol-6 [side 1]
Not balanced or not checked. Transport between compartments.
Compounds:
- ubiquinone-9 (MNXM1363635; chebi:18160), C54H82O4, charge 0, SMILES COC1=C(OC)C(=O)C(C/C=C(\C)CC/C=C(\C)CC/C=C(\C)CC/C=C(\C)CC/C=C(\C)CC/C=C(\C)CC/C=C(\C)CC/C=C(\C)CCC=C(C)C)=C(C)C1=O
- (S)-dihydroorotate (MNXM252; chebi:30864), C5H5N2O4, charge -1, SMILES O=C1C[C@@H](C(=O)[O-])NC(=O)N1
- orotate (MNXM235; chebi:30839), C5H3N2O4, charge -1, SMILES O=C1C=C(C(=O)[O-])NC(=O)N1
- ubiquinol-6 (MNXM5319; chebi:52970), C39H60O4, charge 0, SMILES COC1=C(O)C(C)=C(C/C=C(\C)CC/C=C(\C)CC/C=C(\C)CC/C=C(\C)CC/C=C(\C)CCC=C(C)C)C(O)=C1OC

The same reaction in each source database:
- ModelSEED: S-Dihydroorotate [inside] + Ubiquinone-9 [outside] = Orotate [inside] + Ubiquinol-6 [outside]

Names: Dihydroorotate dehydrogenase; PYRD

Source identifiers: ModelSEED rxn13075
MetaNetX MNXR142518
